Flahaut2013 - Genome-scale metabolic model of L.lactis (MG1363) (BioModels MODEL1310300000): amino acid metabolism
Organism: Lactococcus lactis
1 reaction and 1 gene.

1. Valyl tRNA synthetase, EC 6.1.1.9
   ATP + tRNA Val + L_Valine → AMP + H + Diphosphate + L Valyl tRNA Val  (cytoplasm)
   Genes: llmg_2455